Possible Homo sapiens genes, matched automatically to the figure's text: ING1, MRE11, ING2, MDC1, ATM, RNF8, ING5, BRCA1

Caption: ING proteins are involved in the DNA Damage Response. ING1 is involved in UV damage: activated after UV damage, Chk1 phosphorylates ING1 on Ser126 which will stabilize it. ING1 is then able to promote XPA recruitment and subsequent DNA repair by NER. ING2, which facilitates NER, is also required in DSB repair in which it participates in 53BP1 accumulation at DSB sites. ING3 participates in the DDR pathway by promoting ATM activation and the signaling pathway that finally leads to the accumulation of 53BP1 or BRCA1 then initiating repair by either NHEJ or HR respectively. ING5 was described as a TIP60 cofactor that promotes BRCA1 accumulation thanks to H4K16 acetylation.
Paper: Focus-ING on DNA Integrity: Implication of ING Proteins in Cell Cycle Regulation and DNA Repair Modulation. Jérôme Archambeau, et al. Cancers (Basel). 2020 Jan;12(1):58. PMC7017203, Figure 4
Pathway figure: ING proteins are involved in the DNA Damage Response
